Reaction: O2 + 7,8-Dihydroxykynurenate <-> 5-(3'-Carboxy-3'-oxopropenyl)-4,6-dihydroxypicolinate (SABIO-RK)